dimyristoylphosphatidic acid
Canis lupus familiaris, Comparative Toxicogenomics Database, MeSH C025602

Dimyristoylphosphatidic acid results in increased activity of protein:
- PLCG1 (PMID 2001791)
